MNXR120261: aureobasidin A synthetase

Reaction: diphosphate + an R-2-hydroxy-3-methylpentanoate-methylvaline-phenylalanine-methylphenylalanine-proline-allo-isoleucyl-[acp] + H(+) + AMP = an R-2-hydroxy-3-methylpentanoate-methylvaline-phenylalanine-methylphenylalanine-prolyl-[acp] + ATP + L-alloisoleucine
Mass and charge balanced.
Compounds:
- diphosphate (MNXM11; chebi:33019), HO7P2, charge -3, SMILES [H]OP(=O)([O-])OP(=O)([O-])[O-]
- an R-2-hydroxy-3-methylpentanoate-methylvaline-phenylalanine-methylphenylalanine-proline-allo-isoleucyl-[acp] (MNXM148186; metacycM:CPD-17921), C56H84N8O15PS*2, charge -1, SMILES [*]N[C@@H](COP(=O)([O-])OCC(C)(C)[C@@H](O)C(=O)NCCC(=O)NCCSC(=O)[C@@H](NC(=O)[C@@H]1CCCN1C(=O)[C@H](CC1=CC=CC=C1)N(C)C(=O)[C@H](CC1=CC=CC=C1)NC(=O)[C@H](C(C)C)N(C)C(=O)C(O)[C@@H](C)CC)[C@H](C)CC)C([*])=O
- H(+) (MNXM1; mnx:PROTON), H, charge 1, SMILES [H+]
- AMP (MNXM728294; chebi:456215), C10H12N5O7P, charge -2, SMILES NC1=NC=NC2=C1N=CN2[C@@H]1O[C@H](COP(=O)([O-])[O-])[C@@H](O)[C@H]1O
- an R-2-hydroxy-3-methylpentanoate-methylvaline-phenylalanine-methylphenylalanine-prolyl-[acp] (MNXM148185; metacycM:CPD-17920), C50H73N7O14PS*2, charge -1, SMILES [*]N[C@@H](COP(=O)([O-])OCC(C)(C)[C@@H](O)C(=O)NCCC(=O)NCCSC(=O)[C@@H]1CCCN1C(=O)[C@H](CC1=CC=CC=C1)N(C)C(=O)[C@H](CC1=CC=CC=C1)NC(=O)[C@H](C(C)C)N(C)C(=O)C(O)[C@@H](C)CC)C([*])=O
- ATP (MNXM3; chebi:30616), C10H12N5O13P3, charge -4, SMILES NC1=NC=NC2=C1N=CN2[C@@H]1O[C@H](COP(=O)([O-])OP(=O)([O-])OP(=O)([O-])[O-])[C@@H](O)[C@H]1O
- L-alloisoleucine (MNXM59280; chebi:85338), C6H13NO2, charge 0, SMILES CC[C@@H](C)[C@H]([NH3+])C(=O)[O-]
EC numbers: 6.3.2

The same reaction in each source database:
- MetaCyc RXN-16642 (aureobasidin A synthetase): an R-2-hydroxy-3-methylpentanoate-methylvaline-phenylalanine-methylphenylalanine-prolyl-[acp] + ATP + L-allo-isoleucine => an R-2-hydroxy-3-methylpentanoate-methylvaline-phenylalanine-methylphenylalanine-proline-allo-isoleucyl-[acp] + AMP + diphosphate + H+
- ModelSEED rxn44412 (aureobasidin A synthetase): ATP + (+)-threo-2-amino-3-methylpentanoate + CPD-17920 = PPi + AMP + 2 H+ + CPD-17921
